Pathway: Sphingolipid metabolism - Homo sapiens (human)
KEGG pathway hsa00600
Organism: Homo sapiens (human) (Eukaryotes > Animals > Mammals > Primates)
Class: Metabolism > Lipid metabolism

Sphingosine biosynthesis (module M00099, complete in this genome)
1. Palmitoyl-CoA => 3-Dehydrosphinganine. Palmitoyl-CoA + L-Serine <=> 3-Dehydrosphinganine + CoA + CO2 (R01281, EC 2.3.1.50). Catalysed by serine palmitoyltransferase: SPTLC1 (10558), SPTLC3 (55304), SPTLC2 (9517).
2. 3-Dehydrosphinganine => Sphinganine. Sphinganine + NADP+ <=> 3-Dehydrosphinganine + NADPH + H+ (R02978, EC 1.1.1.102). Catalysed by 3-dehydrosphinganine reductase: KDSR (2531).
3. Sphinganine => Dihydroceramide. Acyl-CoA + Sphinganine <=> CoA + Dihydroceramide (R06517, EC 2.3.1.291, 2.3.1.297, 2.3.1.298, 2.3.1.299). Catalysed by sphingoid base N-stearoyltransferase: CERS1 (10715), CERS3 (204219), CERS6 (253782), CERS2 (29956), CERS4 (79603), CERS5 (91012).
4. Dihydroceramide => N-Acylsphingosine. Dihydroceramide + 2 Ferrocytochrome b5 + Oxygen + 2 H+ <=> N-Acylsphingosine + 2 Ferricytochrome b5 + 2 H2O (R06519, EC 1.14.19.17). Catalysed by sphingolipid 4-desaturase/C4-monooxygenase: DEGS2 (123099), DEGS1 (8560).
5. N-Acylsphingosine => Sphingosine. N-Acylsphingosine + H2O <=> Fatty acid + Sphingosine (R01494, EC 3.5.1.23). Catalysed by alkaline ceramidase: ACER1 (125981), ACER2 (340485); acid ceramidase: ASAH1 (427); neutral ceramidase: ASAH2 (56624).

Lactosylceramide biosynthesis (module M00066, complete in this genome)
1. N-Acylsphingosine => Glucosylceramide. UDP-glucose + N-Acylsphingosine <=> UDP + Glucosylceramide (R01497, EC 2.4.1.80). Catalysed by ceramide glucosyltransferase: UGCG (7357).
2. Glucosylceramide => Lactosylceramide. Glucosylceramide + UDP-alpha-D-galactose <=> Lactosylceramide + UDP (R03354, EC 2.4.1.274). Catalysed by beta-1,4-galactosyltransferase 6: B4GALT6 (9331); beta-1,4-galactosyltransferase 5: B4GALT5 (9334).

Sphingosine degradation (module M00100, complete in this genome)
1. Sphingosine => Sphingosine 1-phosphate. Sphingosine + ATP <=> Sphingosine 1-phosphate + ADP (R01926, EC 2.7.1.91). Catalysed by sphingosine kinase: SPHK2 (56848), SPHK1 (8877).
2. Sphingosine 1-phosphate => Ethanolamine phosphate. Sphingosine 1-phosphate <=> Ethanolamine phosphate + Hexadecenal (R06516, EC 4.1.2.27). Catalysed by sphinganine-1-phosphate aldolase: SGPL1 (8879).

Sulfoglycolipids biosynthesis, ceramide/1-alkyl-2-acylglycerol => sulfatide/seminolipid (module M00067, complete in this genome)
1. N-Acylsphingosine => Galactosylceramide. UDP-alpha-D-galactose + N-Acylsphingosine <=> UDP + Galactosylceramide (R01500, EC 2.4.1.47). Catalysed by ceramide galactosyltransferase: UGT8 (7368).
2. Galactosylceramide => Sulfatide. 3'-Phosphoadenylyl sulfate + Galactosylceramide <=> Adenosine 3',5'-bisphosphate + Sulfatide (R04017, EC 2.8.2.11). Catalysed by galactosylceramide sulfotransferase: GAL3ST1 (9514).
3. New starting compound: 1-Alkyl-2-acylglycerol => Galactosyl-1-alkyl-2-acylglycerol. 1-Alkyl-2-acylglycerol + UDP-alpha-D-galactose <=> Galactosyl-1-alkyl-2-acylglycerol + UDP (R10804, EC 2.4.1.47). Catalysed by ceramide galactosyltransferase: UGT8.
4. Galactosyl-1-alkyl-2-acylglycerol => Seminolipid. 3'-Phosphoadenylyl sulfate + Galactosyl-1-alkyl-2-acylglycerol <=> Adenosine 3',5'-bisphosphate + Seminolipid (R10805, EC 2.8.2.11). Catalysed by galactosylceramide sulfotransferase: GAL3ST1.

Further reactions
Dihydroceramide => Sphinganine. Dihydroceramide + H2O <=> Fatty acid + Sphinganine (R06518, EC 3.5.1.23). Catalysed by dihydroceramidase: ACER3 (55331); acid ceramidase: ASAH1; neutral ceramidase: ASAH2.
Sphinganine => Sphinganine 1-phosphate. ATP + Sphinganine <=> ADP + Sphinganine 1-phosphate (R02976, EC 2.7.1.91). Catalysed by sphingosine kinase: SPHK2, SPHK1.
Sphinganine 1-phosphate => Ethanolamine phosphate. Sphinganine 1-phosphate <=> Ethanolamine phosphate + Hexadecanal (R02464, EC 4.1.2.27). Catalysed by sphinganine-1-phosphate aldolase: SGPL1.
Sphinganine 1-phosphate => Sphinganine. Sphinganine 1-phosphate + H2O <=> Sphinganine + Orthophosphate (R06520, EC 3.1.3.4). Catalysed by phospholipid phosphatase: PLPP1 (8611), PLPP2 (8612), PLPP3 (8613); sphingosine-1-phosphate phosphatase 1: SGPP1 (81537); sphingosine-1-phosphate phosphotase 2: SGPP2 (130367).
Phytoceramide => Phytosphingosine. Phytoceramide + H2O <=> Fatty acid + Phytosphingosine (R06528, EC 3.5.1.23). Catalysed by acid ceramidase: ASAH1; neutral ceramidase: ASAH2.
N-Acylsphingosine => Ceramide 1-phosphate. ATP + N-Acylsphingosine <=> ADP + Ceramide 1-phosphate (R01495, EC 2.7.1.138). Catalysed by ceramide kinase: CERK (64781).
Ceramide 1-phosphate => N-Acylsphingosine. Ceramide 1-phosphate + H2O <=> N-Acylsphingosine + Orthophosphate (R06522, EC 3.1.3.4). Catalysed by phospholipid phosphatase: PLPP1, PLPP2, PLPP3; sphingosine-1-phosphate phosphatase 1: SGPP1; sphingosine-1-phosphate phosphotase 2: SGPP2.
Galactosylceramide => N-Acylsphingosine. Galactosylceramide + H2O <=> D-Galactose + N-Acylsphingosine (R03617, EC 3.2.1.46). Catalysed by galactosylceramidase: GALC (2581).
Sphingomyelin => N-Acylsphingosine. Sphingomyelin + H2O <=> N-Acylsphingosine + Choline phosphate (R02541, EC 3.1.4.12). Catalysed by sphingomyelin phosphodiesterase: SMPD1 (6609); sphingomyelin phosphodiesterase 2: SMPD2 (6610); sphingomyelin phosphodiesterase 3: SMPD3 (55512); sphingomyelin phosphodiesterase 4: SMPD4 (55627); ectonucleotide pyrophosphatase/phosphodiesterase family member 7: ENPP7 (339221).
N-Acylsphingosine <=> Sphingomyelin. N-Acylsphingosine + Phosphatidylcholine <=> Sphingomyelin + 1,2-Diacyl-sn-glycerol (R08969, EC 2.7.8.27). Catalysed by sphingomyelin synthase / ceramide phosphoethanolamine synthase / phosphatidylethanolamine phospholipase C: SGMS2 (166929), SGMS1 (259230).
N-Acylsphingosine => Ceramide phosphoethanolamine. Phosphatidylethanolamine + N-Acylsphingosine <=> Ceramide phosphoethanolamine + 1,2-Diacyl-sn-glycerol (R13541, EC 2.7.8.48). Catalysed by sphingomyelin synthase / ceramide phosphoethanolamine synthase / phosphatidylethanolamine phospholipase C: SGMS2, SGMS1; ceramide phosphoethanolamine synthase / phosphatidylethanolamine phospholipase C: SAMD8 (142891).
Digalactosylceramide => Galactosylceramide. Digalactosylceramide + H2O <=> Galactosylceramide + D-Galactose (R04019, EC 3.2.1.22). Catalysed by alpha-galactosidase: GLA (2717).
Sulfatide => Galactosylceramide. Sulfatide + H2O <=> Galactosylceramide + Sulfate (R04856, EC 3.1.6.8). Catalysed by arylsulfatase A: ARSA (410).
Digalactosylceramide => Digalactosylceramide sulfate. 3'-Phosphoadenylyl sulfate + Digalactosylceramide <=> Adenosine 3',5'-bisphosphate + Digalactosylceramide sulfate (R05105, EC 2.8.2.11). Catalysed by galactosylceramide sulfotransferase: GAL3ST1.
Sphingosine => N-Acylsphingosine. Acyl-CoA + Sphingosine <=> CoA + N-Acylsphingosine (R01496, EC 2.3.1.291, 2.3.1.297, 2.3.1.298, 2.3.1.299). Catalysed by sphingoid base N-stearoyltransferase: CERS1, CERS3, CERS6, CERS2, CERS4, CERS5.
Sphingosine => Psychosine. UDP-alpha-D-galactose + Sphingosine <=> UDP + Psychosine (R01928, EC 2.4.1.47). Catalysed by ceramide galactosyltransferase: UGT8.
Psychosine => Sphingosine. Psychosine + H2O <=> D-Galactose + Sphingosine (R13179, EC 3.2.1.46). Catalysed by galactosylceramidase: GALC.
Glucosylceramide => N-Acylsphingosine. Glucosylceramide + H2O <=> D-Glucose + N-Acylsphingosine (R01498, EC 3.2.1.45). Catalysed by glucosylceramidase: GBA1 (2629); non-lysosomal glucosylceramidase: GBA2 (57704).
Lactosylceramide => Glucosylceramide. Lactosylceramide + H2O <=> Glucosylceramide + D-Galactose (R03355, EC 3.2.1.23). Catalysed by beta-galactosidase: GLB1 (2720).
Lactosylceramide => Lactosylceramide sulfate. 3'-Phosphoadenylyl sulfate + Lactosylceramide <=> Adenosine 3',5'-bisphosphate + Lactosylceramide sulfate (R12960, EC 2.8.2.11). Catalysed by galactosylceramide sulfotransferase: GAL3ST1.
Lactosylceramide sulfate => Lactosylceramide. Lactosylceramide sulfate + H2O <=> Lactosylceramide + Sulfate (R12961, EC 3.1.6.8). Catalysed by arylsulfatase A: ARSA.
Lactosylceramide sulfate => Gangliotriaosylceramide-II3 sulfate. UDP-N-acetyl-D-galactosamine + Lactosylceramide sulfate <=> UDP + Gangliotriaosylceramide-II3 sulfate (R12962, EC 2.4.1.92). Catalysed by (N-Acetylneuraminyl)-galactosylglucosylceramide N-acetylgalactosaminyltransferase: B4GALNT1 (2583).
Gangliotriaosylceramide-II3 sulfate => Lactosylceramide sulfate. Gangliotriaosylceramide-II3 sulfate + H2O <=> Lactosylceramide sulfate + N-Acetyl-D-galactosamine (R12963, EC 3.2.1.52). Catalysed by hexosaminidase: HEXA (3073), HEXB (3074).
Sphingosine 1-phosphate => Sphingosine. Sphingosine 1-phosphate + H2O <=> Sphingosine + Orthophosphate (R06521, EC 3.1.3.4). Catalysed by phospholipid phosphatase: PLPP1, PLPP2, PLPP3; sphingosine-1-phosphate phosphatase 1: SGPP1; sphingosine-1-phosphate phosphotase 2: SGPP2.
GM4 => Galactosylceramide. Galactosylceramide + N-Acetylneuraminate <=> GM4 + H2O (R04018, EC 3.2.1.18). Catalysed by sialidase-1: NEU1 (4758); sialidase-2/3/4: NEU3 (10825), NEU4 (129807), NEU2 (4759).
Globoside => alpha-D-Galactosyl-(1->4)-beta-D-galactosyl-(1->4)-beta-D-glucosyl-(1<->1)-ceramide. alpha-D-Galactosyl-(1->4)-beta-D-galactosyl-(1->4)-beta-D-glucosyl-(1<->1)-ceramide + N-Acetyl-D-galactosamine <=> Globoside + H2O (R04184, EC 3.2.1.52). Catalysed by hexosaminidase: HEXA, HEXB.
alpha-D-Galactosyl-(1->4)-beta-D-galactosyl-(1->4)-beta-D-glucosyl-(1<->1)-ceramide => Lactosylceramide. alpha-D-Galactosyl-(1->4)-beta-D-galactosyl-(1->4)-beta-D-glucosyl-(1<->1)-ceramide + H2O <=> D-Galactose + Lactosylceramide (R03618, EC 3.2.1.22). Catalysed by alpha-galactosidase: GLA.
D-Galactosyl-N-acetyl-D-galactosaminyl-(N-acetylneuraminyl)-D-galactosyl-D-glucosylceramide => N-Acetyl-D-galactosaminyl-(N-acetylneuraminyl)-D-galactosyl-D-glucosylceramide. D-Galactosyl-N-acetyl-D-galactosaminyl-(N-acetylneuraminyl)-D-galactosyl-D-glucosylceramide + H2O <=> N-Acetyl-D-galactosaminyl-(N-acetylneuraminyl)-D-galactosyl-D-glucosylceramide + D-Galactose (R04633, EC 3.2.1.23). Catalysed by beta-galactosidase: GLB1.
N-Acetyl-D-galactosaminyl-(N-acetylneuraminyl)-D-galactosyl-D-glucosylceramide => GM3. N-Acetyl-D-galactosaminyl-(N-acetylneuraminyl)-D-galactosyl-D-glucosylceramide + H2O <=> GM3 + N-Acetyl-D-galactosamine (R04586, EC 3.2.1.52). Catalysed by hexosaminidase: HEXA, HEXB.
GM3 => Lactosylceramide. Lactosylceramide + N-Acetylneuraminate <=> GM3 + H2O (R03491, EC 3.2.1.18). Catalysed by sialidase-1: NEU1; sialidase-2/3/4: NEU3, NEU4, NEU2.
GA1 => GA2. GA1 + H2O <=> GA2 + D-Galactose (R05112, EC 3.2.1.23). Catalysed by beta-galactosidase: GLB1.
GA2 => Lactosylceramide. GA2 + H2O <=> Lactosylceramide + N-Acetyl-D-galactosamine (R03492, EC 3.2.1.52). Catalysed by hexosaminidase: HEXA, HEXB.
D-Glucosylsphingosine => Sphingosine. D-Glucosylsphingosine + H2O <=> D-Glucose + Sphingosine (R13178, EC 3.2.1.45). Catalysed by glucosylceramidase: GBA1; non-lysosomal glucosylceramidase: GBA2.

Other genes on the map
GM2A (2760): ganglioside GM2 activator [K12383]
PSAP (5660): prosaposin [K12382]
PSAPL1 (768239): prosaposin like 1 [K12382]

Compounds on the reference map, across all species
L-Serine; Palmitoyl-CoA; N-Acylsphingosine; Sphingosine; Ethanolamine phosphate; Sphingomyelin; Sphinganine; Sphinganine 1-phosphate; Glucosylceramide; Lactosylceramide; Psychosine; Galactosylceramide; 3-Dehydrosphinganine; Ceramide 1-phosphate; D-Glucosylsphingosine; Globoside; Lactosylceramide sulfate; Sphingosyl-phosphocholine; GM3; alpha-D-Galactosyl-(1->4)-beta-D-galactosyl-(1->4)-beta-D-glucosyl-(1<->1)-ceramide; N-Acetyl-D-galactosaminyl-(N-acetylneuraminyl)-D-galactosyl-D-glucosylceramide; D-Galactosyl-N-acetyl-D-galactosaminyl-(N-acetylneuraminyl)-D-galactosyl-D-glucosylceramide; Ceramide 2-aminoethylphosphonate; Ceramide phosphoethanolamine; Sphingosine 1-phosphate; Sulfatide; Digalactosylceramide; Digalactosylceramide sulfate; GM4; GA2; GA1; Dihydroceramide; Phytosphingosine; Phytoceramide; Gangliotriaosylceramide-II3 sulfate; Oxidized ceramide

Modules complete in this genome
Lactosylceramide biosynthesis (M00066)
Sphingosine biosynthesis (M00099)
Sphingosine degradation (M00100)
Sulfoglycolipids biosynthesis, ceramide/1-alkyl-2-acylglycerol => sulfatide/seminolipid (M00067)
Ceramide biosynthesis (M00094)

Network elements
Hydrolysis of lactosylceramide (N00640): LacCer -- GLB1 -> GlcCer -- GBA -> Ceramide
Saposin stimulation of GBA and GALC (N00642): PSAP -> (GBA,GALC)
Hydrolysis of galabiosylceramide (N00644): Ga2Cer -- GLA -> GalCer -- GALC -> Ceramide
Hydrolysis of galactosylceramide sulfate (N00647): Sulfatide -- ARSA -> GalCer
Hydrolysis of sphingomyelin (N00649): Sphingomyelin -- SMPD -> Ceramide -- ASAH -> Sphingosine
Hydrolysis of globoside (N01709): Gb4Cer -- (HEXA,HEXB) -> Gb3Cer -- GLA -> LacCer
Hydrolysis of ganglioside (N01710): GM1 -- GLB1 -> GM2 -- (HEXA,HEXB) -> GM3 -- NEU1 -> LacCer
Hydrolysis of GA1 (N01711): GA1 -- GLB1 -> GA2 -- (HEXA,HEXB) -> LacCer
Hydrolysis of psychosine (N01712): Psychosine -- GALC -> Sphingosine

Drugs
Agalsidase alfa (USAN/INN); Alglucerase (JAN/USAN/INN); Imiglucerase (USAN/INN); Agalsidase beta (INN); Migalastat hydrochloride (JAN/USAN); Miglustat (JAN/USAN/INN); Velaglucerase alfa (USAN); Taliglucerase alfa (USAN/INN); Eliglustat (USAN/INN); Eliglustat tartrate (JAN/USAN); Olipudase alfa (USAN/INN); Lucerastat (JAN/USAN/INN); Venglustat (USAN/INN); Pegunigalsidase alfa (USAN/INN); Cebsulfase alfa (USAN/INN)

Related pathways
Glycine, serine and threonine metabolism; Glycosphingolipid biosynthesis - lacto and neolacto series; Glycosphingolipid biosynthesis - globo and isoglobo series; Glycosphingolipid biosynthesis - ganglio series

References
Merrill AH Jr. De novo sphingolipid biosynthesis: a necessary, but dangerous, pathway. J Biol Chem 277:25843-6 (2002) doi:10.1074/jbc.R200009200
Tani M et al. Purification and characterization of a neutral ceramidase from mouse liver. A single protein catalyzes the reversible reaction in which ceramide is both hydrolyzed and synthesized. J Biol Chem 275:3462-8 (2000) doi:10.1074/jbc.275.5.3462
Hannun YA et al. Enzymes of sphingolipid metabolism: from modular to integrative signaling. Biochemistry 40:4893-903 (2001) doi:10.1021/bi002836k
Merrill AH Jr and Wang E. Enzymes of ceramide biosynthesis. Methods Enzymol 209:427-37 (1992) PMID:1495423
Hirschberg K et al. The long-chain sphingoid base of sphingolipids is acylated at the cytosolic surface of the endoplasmic reticulum in rat liver. Biochem J 290 ( Pt 3):751-7 (1993) PMID:8457204
Dickson RC and Lester RL. Metabolism and selected functions of sphingolipids in the yeast Saccharomyces cerevisiae. Biochim Biophys Acta 1438:305-21 (1999) doi:10.1016/S1388-1981(99)00068-2
